# Sodium gualenate (INN)
KEGG drug D02075
Also called: Sodium guaiazulenesulfonate; Azunol ST (TN)

Properties:
  Formula: C15H17O3S. Na
  Exact mass: 300.0796
  Mol weight: 300.35

Efficacy:
  Anti-inflammatory

Class:
  Anti-inflammatory
  DG01504  Nonsteroidal anti-inflammatory drug (NSAID)
  Gastrointestinal agent
  DG01975  Agents for peptic ulcer

Classification:
  Anatomical Therapeutic Chemical (ATC) classification > S SENSORY ORGANS > S01 OPHTHALMOLOGICALS > S01X OTHER OPHTHALMOLOGICALS > S01XA Other ophthalmologicals > S01XA01 Guaiazulen
  Therapeutic category of drugs in Japan > 2  Agents affecting individual organs > 22  Respiratory organ agents > 226  Gargles > 2260  Gargles
  Risk category of Japanese OTC drugs > Third-class OTC drugs > Inorganic and organic chemicals > Sodium gualenate
  Drug groups > Anti-inflammatory > DG01504  Nonsteroidal anti-inflammatory drug (NSAID) > DG01149  Guaiazulen
  Drug groups > Gastrointestinal agent > DG01975  Agents for peptic ulcer > DG01149  Guaiazulen
  Drug classes > Anti-inflammatory > DG01504  Nonsteroidal anti-inflammatory drug (NSAID)

Comment:
  Therapeutic category: 2260
  ATC code: S01XA01
  Chemical structure group: DG01149
  Product (DG01149): D01037<JP> D02706<JP>

Cross-references:
  CAS: 6223-35-4
  PubChem: 7849137
  LigandBox: D02075
  NIKKAJI: J126.284J
